AKAP17A (A kinase (PRKA) anchor protein 17A)
Signalling relations curated in SPIKE. Organism: Homo sapiens.

- Interacts with: NINL (Y2H) [PMID 16189514]; RNPS1 (Y2H) [PMID 17145710]; CCDC85B (Y2H) [PMID 16189514]; EIF4A2 (IP) [PMID 17353931]; MDFI (IP) [PMID 16189514, 16713569, 17145710]; ZRANB2 (Y2H) [PMID 16982639, 17145710]